# syringate O-demethylase
KEGG ortholog K15064
Symbol: desA
EC: 2.1.1.-

Reactions catalysed:
  Syringic acid + Tetrahydrofolate <=> 3-O-Methylgallate + 5-Methyltetrahydrofolate (R09270)

Pathways:
  Aminobenzoate degradation (map00627)
  Microbial metabolism in diverse environments (map01120)

References:
  Masai E et al. A novel tetrahydrofolate-dependent O-demethylase gene is essential for growth of Sphingomonas paucimobilis SYK-6 with syringate. J Bacteriol 186:2757-65 (2004) doi:10.1128/jb.186.9.2757-2765.2004
  Abe T et al. A tetrahydrofolate-dependent O-demethylase, LigM, is crucial for catabolism of vanillate and syringate in Sphingomonas paucimobilis SYK-6. J Bacteriol 187:2030-7 (2005) doi:10.1128/JB.187.6.2030-2037.2005
